Complex: DNA ligase IV complex
Organism: Schizosaccharomyces pombe 972h-
Complex Portal accession: CPX-25731

DNA ligase which catalyses the final ligation step in the non-homologous end-joining DNA repair pathway. Ligates DNA strands to restore the continuity of the chromosome in non-homologous end joining DNA double-strand break repair.

Gene Ontology: nucleus (GO:0005634); double-strand break repair via nonhomologous end joining (GO:0006303); DNA ligase IV complex (GO:0032807); DNA-directed 5'-3' RNA polymerase activity (GO:0003899)

Components:
lig4 (DNA ligase 4, UniProt O74833)
xrc4 (Non-homologous end-joining factor xrc4, UniProt Q92361)

EC: 6.5.1.1
Evidence: biological system reconstruction evidence based on inference from background scientific knowledge used in manual assertion (ECO:0005547)
References: PMID 24847916